4-(1H-imidazol-1-yl)retinoic acid
organism not stated, Comparative Toxicogenomics Database, MeSH C496751

4-(1H-imidazol-1-yl)retinoic acid binds to protein:
- RARA, RARB, RARG (PMID 17387344)
